Curated chemical-gene interactions, Comparative Toxicogenomics Database
Organism: Sus scrofa

Effects on cell and tissue processes:
- [Bungarotoxins affects metabolic process] which results in decreased abundance of the compound, in Serum (PMID 34343594)

Compound: Citrulline (MeSH D002956)
